Organism: Homo sapiens

Steps in order:

Step 1. Phosphorylation reaction
Reaction: NICD => NICD_p {phosphorylated}
Takes place in: nucleus
Where:
  NICD: any of NOTCH1, NOTCH4, NOTCH2, NOTCH3
  NICD_p: any of NOTCH1, NOTCH4, NOTCH2, NOTCH3
PMID: 11818085, 12651094
Followed by: step 2

Step 2. Ubiquitination
Reaction: NICD_p {phosphorylated} => NICD_Ub {ubiquitinated, phosphorylated}
Takes place in: nucleus
Catalysed by: SCF ubiquitin ligase complex {form 4}
Where:
  NICD_Ub: any of NOTCH1, NOTCH4, NOTCH2, NOTCH3
  SCF ubiquitin ligase complex {form 4} = complex of Sel-10
  Sel-10: any of FBXW7
PMID: 14986688, 15288257, 11585921, 11818085, 12651094
Followed by: step 3

Step 3. Proteasome degradation
Reaction: NICD_Ub {ubiquitinated, phosphorylated} => (degraded)
Takes place in: nucleus
Catalysed by: 26S proteasome
PMID: 11818085

Members (5): FBXW7, NOTCH1, NOTCH2, NOTCH3, NOTCH4

These steps make up the pathway: Notch degradation signaling (Mammal) ( Notch signaling pathway Diagram )
INOH (Pathway Commons 12) P170

PMID: 11818085